Reaction: 2 H(+) + Phosphatidylethanolamine (dioctadec-11-enoyl, n-C18:1) + alpha-Kdo-(2->4)-alpha-Kdo-(2->6)-lipid A (E. coli) = 1,2-Diacyl-sn-glycerol (dioctadec-11-enoyl, n-C18:1) + Phosphoethanolamine KDO(2)-lipid (A)
Mass and charge balanced.
Compounds:
- H(+) (MNXM1; mnx:PROTON), H, charge 1, SMILES [H+]
- Phosphatidylethanolamine (dioctadec-11-enoyl, n-C18:1) (MNXM2150; biggM:pe181), C41H78NO8P, charge 0, SMILES CCCCCCC=CCCCCCCCCCC(=O)OCC(COP(=O)([O-])OCC[NH3+])OC(=O)CCCCCCCCCC=CCCCCCC
- alpha-Kdo-(2->4)-alpha-Kdo-(2->6)-lipid A (E. coli) (MNXM730505; chebi:58540), C110H196N2O39P2, charge -6, SMILES CCCCCCCCCCCCCC(=O)O[C@H](CCCCCCCCCCC)CC(=O)O[C@@H]1[C@@H](NC(=O)C[C@@H](CCCCCCCCCCC)OC(=O)CCCCCCCCCCC)[C@H](OC[C@H]2O[C@H](OP(=O)([O-])[O-])[C@H](NC(=O)C[C@H](O)CCCCCCCCCCC)[C@@H](OC(=O)C[C@H](O)CCCCCCCCCCC)[C@@H]2O)O[C@H](CO[C@]2(C(=O)[O-])C[C@@H](O[C@]3(C(=O)[O-])C[C@@H](O)[C@@H](O)[C@@H]([C@H](O)CO)O3)[C@@H](O)[C@@H]([C@H](O)CO)O2)[C@H]1OP(=O)([O-])[O-]
- 1,2-Diacyl-sn-glycerol (dioctadec-11-enoyl, n-C18:1) (MNXM3775; biggM:12dgr181), C39H72O5, charge 0, SMILES CCCCCCC=CCCCCCCCCCC(=O)OCC(CO)OC(=O)CCCCCCCCCC=CCCCCCC
- Phosphoethanolamine KDO(2)-lipid (A) (MNXM731245; biggM:enlipa), C112H204N3O42P3, charge -4, SMILES CCCCCCCCCCCCCC(=O)OC(CCCCCCCCCCC)CC(=O)OC1C(NC(=O)CC(CCCCCCCCCCC)OC(=O)CCCCCCCCCCC)C(OCC2OC(OP(=O)([O-])O)C(NC(=O)CC(O)CCCCCCCCCCC)C(OC(=O)CC(O)CCCCCCCCCCC)C2O)OC(COC2(C(=O)[O-])CC(OC3(C(=O)[O-])CC(O)C(O)C(C(CO)OP(=O)([O-])OCC[NH3+])O3)C(O)C(C(O)CO)O2)C1OP(=O)([O-])O

The same reaction in each source database:
- BiGG: 1,2-Diacyl-sn-glycerol (dioctadec-11-enoyl, n-C18:1) + Phosphoethanolamine KDO(2)-lipid (A) = KDO(2)-lipid (A) + Phosphatidylethanolamine (dioctadec-11-enoyl, n-C18:1)

Names: Phosphoethanolamine transferase (c-C16:1)

Source identifiers: BiGG PETNT181pp
MetaNetX MNXR102500
